UPF core mRNA surveillance complex, UPF3B variant
Organism: Homo sapiens
Complex Portal accession: CPX-26698
Also called: Core NMD effector complex; RENT1-RENT2-UPF3X complex; RENT1-RENT2-RENT3B complex; UPF1-UPF2-UPF3 complex
Assembly: Heterotrimer

Core effector and catalytic module in nonsense-mediated decay (NMD), an mRNA surveillance pathway that recognizes and degrades transcripts harboring premature termination codons (PTCs). Interaction with the exon-junction complex (EJC) enhances the efficiency of PTC recognition by coupling translation termination to UPF1 activation. This activation promotes the recruitment of mRNA decay factors that mediate deadenylation, decapping, and exonucleolytic degradation of aberrant transcripts. UPF3 paralogs, UPF3A/UPF3B act in a cross-regulatory feedback circuit, buffering NMD in response to environmental and genetic perturbations. UPF3A (Q9H1J1) and UPF3B competitively bind UPF2; UPF3B, activates NMD while UPF3A is generally a less potent activator of NMD, except in cells lacking UPF3B. This mechanism extends to cell type-specific control of NMD by being differentially engaged in the complex across cell types.

Properties: UPF1’s enzymatic core supports nonsense-mediated mRNA decay (NMD) through accessory domains that modulate helicase activity and mediate protein interactions. The N-terminal cysteine-histidine (CH) domain recruits decapping factors and represses helicase activity by docking onto the RecA2 domain, thereby locking UPF1 in a closed conformation. Binding of UPF2 displaces the CH domain from RecA2, triggering a conformational switch that activates UPF1: UPF2 relieves autoinhibition by binding the CH domain through a bipartite alpha-helix/beta-hairpin interface, activating UPF1’s ATPase and promoting its phosphorylation, likely via SMG1 (Q96Q15) interaction. UPF3B binds to UPF2's N-terminal and connects the UPF2-UPF1 complex to the EJC.

Gene Ontology: positive regulation of nuclear-transcribed mRNA catabolic process, nonsense-mediated decay (GO:2000624); RNA helicase activity (GO:0003724); nonsense-mediated decay complex (GO:0170010); mRNA binding (GO:0003729); RNA surveillance (GO:0071025)

Components:
1. UPF1 (Regulator of nonsense transcripts 1, UniProt Q92900), 1 copy
2. UPF3B (Regulator of nonsense transcripts 3B, UniProt Q9BZI7), 1 copy
3. UPF2 (Regulator of nonsense transcripts 2, UniProt Q9HAU5), 1 copy

EC: 3.6.4.13, 3.6.4.12
Rhea reactions: RHEA:13065
PDB structures: 1UW4, 7NWU, 2WJV
hu.MAP: huMAP3_03065.1
Evidence: biological system reconstruction evidence based on inference from background scientific knowledge used in manual assertion (ECO:0005547)
References: PMID 31131562, PMID 19859661, PMID 35640974, PMID 19503078, PMID 27040500, PMID 35451084